EC 1.14.13.243: toluene 2-monooxygenase

Reaction catalysed:
- toluene + NADH + O2 + H(+) = 2-hydroxytoluene + NAD(+) + H2O
- 2-hydroxytoluene + NADH + O2 + H(+) = 3-methylcatechol + NAD(+) + H2O
Other names: toluene ortho-monooxygenase
Comments:
- The enzyme, characterized from the bacterium Burkholderia cepacia, belongs to a class of nonheme, oxygen-dependent diiron enzymes.
- It contains a hydroxylase component with two binuclear iron centers, an NADH-oxidoreductase component containing FAD and a [2Fe-2S] iron-sulfur cluster, and a third component involved in electron transfer between the hydroxylase and the reductase.
- The enzyme dihydroxylates its substrate in two sequential hydroxylations, initially forming 2-methylphenol, which is hydroxylated to 3-methylcatechol.
Class: Oxidoreductases (EC 1.-.-.-) > Acting on paired donors, with incorporation or reduction of molecular oxygen. The oxygen incorporated need not be derived from O2 (EC 1.14.-.-) > With NADH or NADPH as one donor, and incorporation of one atom of oxygen (EC 1.14.13.-)
Rhea reactions: toluene + NADH + O2 + H(+) = 2-hydroxytoluene + NAD(+) + H2O (RHEA:20349); 2-hydroxytoluene + NADH + O2 + H(+) = 3-methylcatechol + NAD(+) + H2O (RHEA:57948)
